TSR1 (TSR1, 20S rRNA accumulation, homolog (S. cerevisiae))
Signalling relations curated in SPIKE. Organism: Homo sapiens.

- Interacts with: YWHAZ [PMID 15161933]; LYAR (IP) [PMID 17353931]; SMNDC1 (Y2H) [PMID 17145710, 17353931]; PRKAB1 (Y2H) [PMID 17145710, 17353931]; MAP3K14 (Y2H) [PMID 14743216, 17145710]; EIF1B (Y2H) [PMID 17145710, 17353931]; PINX1 (IP) [PMID 17353931]; MAP4K4 [PMID 14743216]